A mathematical model

71. _1_3_GlyK: ATP + GLY => ADP + G3P
   rate = cell * Function_for__1_3_GlyK(Vmax, ATP, GLY, Kia, Kmb, Km)
   with Vmax = 0.2052, Kia = 0.086, Kmb = 0.0054, Km = 0.0081
72. _2_1_SynthDAP: DAP => (nothing)
   rate = cell * k1 * DAP
   with k1 = 0.0200643
73. _1_4_AccC: ACCOA + ATP => MCOA + ADP
   rate = cell * Function_for__1_4_AccC(Vmax, ACCOA, Kma, MCOA, Kip, ATP, Kmb)
   with Vmax = 0.5713, Kma = 0.018, Kip = 0.07, Kmb = 0.06
74. _2_3_SynthACCOA: ACCOA => (nothing)
   rate = cell * k1 * ACCOA
   with k1 = 0.697996
75. _2_4_SynthMCOA: MCOA => (nothing)
   rate = cell * k1 * MCOA
   with k1 = 0.0925
76. _1_5_GluD: AKG + NADPH => LGLU + NADP
   rate = cell * Bi__irreversible(vmax, AKG, NADPH, Kma, Kmb)
   with vmax = 0.1716, Kma = 0.495, Kmb = 0.037
77. _1_6_AspAT: OAA + LGLU <=> ASP + AKG
   rate = cell * Function_for__1_6_AspAT(OAA, LGLU, ASP, AKG, Keq, Kma, Kmp, Kmb, Kmq, Vmax)
   with Keq = 3.2, Kma = 19.07, Kmp = 0.437, Kmb = 0.19, Kmq = 2.94, Vmax = 2.5548
78. _1_7_AspC: ASP => BA
   rate = cell * Henri_Michaelis_Menten__irreversible(ASP, Km, V)
   with Km = 0.155, V = 57
79. _2_5_SynthLGLU: LGLU => (nothing)
   rate = cell * k1 * LGLU
   with k1 = 0.3826
80. _2_6_SynthASP: ASP => (nothing)
   rate = cell * k1 * ASP
   with k1 = 0.0518
81. _2_7_SynthBA: BA => (nothing)
   rate = cell * k1 * BA
   with k1 = 1e-05
82. _5_1_BaAT: BA + AKG => MSA + LGLU
   rate = cell * Function_for__5_1_BaTA(vmax, BA, AKG, Kma, Kmb, Kib)
   with vmax = 4740, Kma = 5.8, Kmb = 1.07, Kib = 10.2
83. _5_2_MsaR: MSA + NADPH => 3HP + NADP
   rate = cell * Bi__irreversible(vmax, MSA, NADPH, Kma, Kmb)
   with vmax = 11500, Kma = 0.07, Kmb = 0.07
84. _7_1_XCH_AA1: 3HP <=> 3HPp
   rate = Function_for_XCH_RMM(Vmax, _3HP, _3HPp, Km)
   with Vmax = 100, Km = 10
85. _7_2_XCH_AA2: 3HPp <=> 3HPx
   rate = Function_for_XCH_RMM(Vmax, _3HPp, _3HPx, Km)
   with Vmax = 100, Km = 10
86. _7_3_XCH_GLY1: GLY <=> GLYp
   rate = Function_for_XCH_RMM(Vmax, GLY, GLYp, Km)
   with Vmax = 100, Km = 10
87. _7_4_XCH_GLY2: GLYp <=> GLYx
   rate = Function_for_XCH_RMM(Vmax, GLYp, GLYx, Km)
   with Vmax = 100, Km = 10
88. _7_5_XCH_BA1: MCOA <=> MCOAp
   rate = cell * Function_for_XCH_RMM(Vmax, MCOA, MCOAp, Km)
   with Vmax = 100, Km = 10
89. _7_6_XCH_BA2: MCOAp <=> MCOAx
   rate = cell * Function_for_XCH_RMM(Vmax, MCOAp, MCOAx, Km)
   with Vmax = 100, Km = 10

Rules and equations
- MgFDP = MG * FDP / (KdFDPMg + MG)
- MgADP = MG * ADP / (KdADPMg + MG)
- MgATP = MG * ATP / (KdATPMg + MG)

Functions
- Henri_Michaelis_Menten__irreversible(substrate, Km, V) = V * substrate / (Km + substrate)
- Bi__irreversible(vmax, A, B, Kma, Kmb) = vmax * A * B / (Kma * Kmb + A * Kmb + B * Kma + A * B)
- Function_for_PGK(BPG, Keq, KmADPMg, KmATPMg, KmBPG, KmPGA3, MgADP, MgATP, PGA3, Vmax) = Vmax * (MgADP * BPG - MgATP * PGA3 / Keq) / (KmADPMg * KmBPG) / (1 + MgADP / KmADPMg + BPG / KmBPG + MgADP / KmADPMg * BPG / KmBPG + MgATP / KmATPMg + PGA3 / KmPGA3 + MgATP / KmATPMg * PGA3 / KmPGA3)
- Function_for_PGI(F6P, G6P, Keq, KmF6P, KmG6P, KmPEP, PEP, Vmax, PGN, KmPGN) = Vmax * (G6P - F6P / Keq) / KmG6P / (1 + F6P / KmF6P + G6P / KmG6P + PEP / KmPEP + PGN / KmPGN)
- Function_for_GDH(BPG, GAP, Keq, KmBPG, KmGAP, KmNAD, KmNADH, KmP, NAD, NADH, P, Vmax) = Vmax * (P * GAP * NAD - BPG * NADH / Keq) / (KmP * KmGAP * KmNAD) / ((1 + P / KmP) * (1 + GAP / KmGAP) * (1 + NAD / KmNAD) + (1 + BPG / KmBPG) * (1 + NADH / KmNADH) - 1)
- Function_for_GPM(Keq, KmPGA2, KmPGA3, PGA2, PGA3, Vmax) = Vmax * (PGA3 - PGA2 / Keq) / KmPGA3 / (1 + PGA3 / KmPGA3 + PGA2 / KmPGA2)
- Function_for_PFK(ATP, F6P, FDP, KefrADP, KefrPEP, KeftADP, KeftPEP, Keq, KirADP, KirATP, KirF6P, KirFDP, KitADP, KitATP, KitF6P, KitFDP, KmrADP, KmrATPMg, KmrF6P, KmrFDP, KmtADP, KmtATPMg, KmtF6P, KmtFDP, L0, MgADP, MgATP, PEP, Vmax, Wr, Wt, n) = Vmax * n * (MgATP * F6P - MgADP * FDP / Keq) / (KirF6P * KmrATPMg) / (1 + KmrFDP / KirFDP * MgADP / KmrADP + KmrF6P / KirF6P * MgATP / KmrATPMg + KmrFDP / KirFDP * MgADP / KmrADP * F6P / KirF6P + MgATP / KmrATPMg * F6P / KirF6P + MgADP / KirADP * MgATP / KmrATPMg * F6P / KirF6P + (1 + (ATP - MgATP) / KirATP) * F6P / KirF6P + FDP / KirFDP + MgADP / KmrADP * FDP / KirFDP + KmrF6P / KirF6P * MgATP / KmrATPMg * FDP / KirFDP + Wr * KmrF6P / KirF6P * MgADP / KirADP * MgATP / KmrATPMg * FDP / KmrFDP) / (1 + L0 * ((1 + KmtFDP / KitFDP * MgADP / KmtADP + KmtF6P / KitF6P * MgATP / KmtATPMg + KmtFDP / KitFDP * MgADP / KmtADP * F6P / KitF6P + MgATP / KmtATPMg * F6P / KitF6P + MgADP / KitADP * MgATP / KmtATPMg * F6P / KitF6P + (1 + (ATP - MgATP) / KitATP) * F6P / KitF6P + FDP / KitFDP + MgADP / KmtADP * FDP / KitFDP + KmtF6P / KitF6P * MgATP / KmtATPMg * FDP / KitFDP + Wt * KmtF6P / KitF6P * MgADP / KitADP * MgATP / KmtATPMg * FDP / KmtFDP) * (1 + MgADP / KeftADP + PEP / KeftPEP + MgADP / KeftADP * PEP / KeftPEP) / ((1 + KmrFDP / KirFDP * MgADP / KmrADP + KmrF6P * MgATP / (KirF6P * KmrATPMg) + KmrFDP / KirFDP * MgADP / KmrADP * F6P / KirF6P + MgATP / KmrATPMg * F6P / KirF6P + MgADP / KirADP * MgATP / KmrATPMg * F6P / KirF6P + (1 + (ATP - MgATP) / KirATP) * F6P / KirF6P + FDP / KirFDP + MgADP / KmrADP * FDP / KirFDP + KmrF6P / KirF6P * MgATP / KmrATPMg * FDP / KirFDP + Wr * KmrF6P / KirF6P * MgADP / KirADP * MgATP / KmrATPMg * FDP / KmrFDP) * (1 + MgADP / KefrADP + PEP / KefrPEP + MgADP / KefrADP * PEP / KefrPEP)))^n)
- Function_for_ENO(Keq, KmPEP, KmPGA2, PEP, PGA2, Vmax) = Vmax * (PGA2 - PEP / Keq) / KmPGA2 / (1 + PGA2 / KmPGA2 + PEP / KmPEP)
- Function_for_PYK(ADP, FDP, G6P, GL6P, KefrFDP, KefrG6P, KefrGL6P, KefrR5P, KefrRU5P, KefrS7P, KefrX5P, KeftATP, KeftSUCCOA, KirADP, KirATP, KirPEP, KirPYR, KirPyrATP, KitADP, KitATP, KitPEP, KitPYR, KitPyrATP, KmrADPMg, KmrPEP, KmtADPMg, KmtPEP, L0, MgADP, MgATP, PEP, PYR, R5P, RU5P, S7P, SUCCOA, Vmax, X5P, n) = Vmax * n * PEP * MgADP / (KirPEP * KmrADPMg) / (1 + KmrPEP / KirPEP * MgADP / KmrADPMg + MgATP / KirATP + MgADP / KmrADPMg * PEP / KirPEP + KmrADPMg / KmrADPMg * (1 + (ADP - MgADP) / KirADP) * PEP / KirPEP + PYR / KirPYR + MgATP / KirPyrATP * PYR / KirPYR) / (1 + L0 * ((1 + KmtPEP / KitPEP * MgADP / KmtADPMg + MgATP / KitATP + MgADP * PEP / (KitPEP * KmtADPMg) + (1 + (ADP - MgADP) / KitADP) * PEP / KitPEP + PYR / KitPYR + MgATP / KitPyrATP * PYR / KitPYR) * (1 + SUCCOA / KeftSUCCOA + MgATP * SUCCOA / (KeftATP * KeftSUCCOA)) / ((1 + KmrPEP / KirPEP * MgADP / KmrADPMg + MgATP / KirATP + MgADP / KmrADPMg * PEP / KirPEP + (1 + (ADP - MgADP) / KirADP) * PEP / KirPEP + PYR / KirPYR + MgATP / KirPyrATP * PYR / KirPYR) * (1 + FDP / KefrFDP + G6P / KefrG6P + GL6P / KefrGL6P + R5P / KefrR5P + RU5P / KefrRU5P + S7P / KefrS7P + X5P / KefrX5P)))^n)
- Function_for_FBA(DAP, FDP, GAP, Keq, KmDAP, KmFDP, KmGAP, KmPEP, PEP, Vmax) = Vmax * (FDP - DAP * GAP / Keq) / KmFDP / (1 + FDP / KmFDP + DAP / KmDAP + DAP / KmDAP * GAP / KmGAP + PEP / KmPEP)
- Function_for_TPI(DAP, GAP, Keq, KmDAP, KmGAP, Vmax) = Vmax * (DAP - GAP / Keq) / KmDAP / (1 + DAP / KmDAP + GAP / KmGAP)
- Function_for_F6P_E4P_TKT(E4P, F6P, Keq, kcat, tkt, tktC2) = kcat * (E4P * tktC2 - F6P * tkt / Keq)
- Function_for_ICD(AKG, ICIT, Keq, KmAKG, KmICIT, KmNADP, KmNADPH, NADP, NADPH, icd, kcat) = icd * kcat * (ICIT * NADP - AKG * NADPH / Keq) / (KmICIT * KmNADP) / ((1 + ICIT / KmICIT) * (1 + NADP / KmNADP) + (1 + AKG / KmAKG) * (1 + NADPH / KmNADPH) - 1)
- Function_for_SK(ADP, ATP, COA, Keq, KmADP, KmATP, KmCOA, KmP, KmSUC, KmSUCCOA, P, SUC, SUCCOA, Vmax) = Vmax * (ADP * SUCCOA * P - ATP * COA * SUC / Keq) / (KmADP * KmSUCCOA * KmP) / ((1 + ADP / KmADP) * (1 + SUCCOA / KmSUCCOA) * (1 + P / KmP) + (1 + ATP / KmATP) * (1 + COA / KmCOA) * (1 + SUC / KmSUC) - 1)
- Function_for_MQO(Keq, KmMAL, KmOAA, KmQ, KmQH2, MAL, OAA, Q, QH2, Vmax) = Vmax * (MAL * Q - OAA * QH2 / Keq) / (KmMAL * KmQ) / ((1 + MAL / KmMAL) * (1 + Q / KmQ) + (1 + OAA / KmOAA) * (1 + QH2 / KmQH2) - 1)
- Function_for_ACEA(GLX, ICIT, KdICITsuc, KdPEP, KdPEPglx, KdPEPicit, KdPGA3, KdSUC, Keq, KmGLX, KmICIT, KmSUC, PEP, PGA3, SUC, Vmax) = Vmax * (ICIT - GLX * SUC / Keq) / KmICIT / (1 + ICIT / KmICIT * (1 + PEP / KdPEPicit) + SUC / KdSUC * (1 + ICIT / KdICITsuc) + KmSUC / KdSUC * GLX / KmGLX * (1 + PEP / KdPEPglx) + GLX / KmGLX * SUC / KdSUC + PEP / KdPEP + PGA3 / KdPGA3)
- Function_for_ACEK_1(ADP, ATP, Keq, icd, icdP, k) = k * (ATP * icd - ADP * icdP / Keq)
- Function_for_ACN_1(ACO, CIT, ICIT, Keq, KmACO, KmCIT, KmICIT, Vmax) = Vmax * (CIT - ACO / Keq) / KmCIT / (1 + CIT / KmCIT + ACO / KmACO + ICIT / KmICIT)
- Function_for_EDA(GAP, KDPG, Keq, KmGAP, KmKDPG, KmPYR, PYR, Vmax) = Vmax * (KDPG - GAP * PYR / Keq) / KmKDPG / (1 + KDPG / KmKDPG + (1 + GAP / KmGAP) * (1 + PYR / KmPYR) - 1)
- Function_for_S7P_E4P_TAL(E4P, Keq, S7P, kcat, tal, talC3) = kcat * (S7P * tal - E4P * talC3 / Keq)
- Function_for_ZWF(G6P, GL6P, KdG6P, KdGL6P, Keq, KmG6P, KmGL6P, KmNADP, KmNADPH, NADP, NADPH, Vmax) = Vmax * (G6P * NADP - GL6P * NADPH / Keq) / (KdG6P * KmNADP) / (1 + G6P / KdG6P + KmG6P / KdG6P * NADP / KmNADP + G6P / KdG6P * NADP / KmNADP + KmGL6P / KdGL6P * NADPH / KmNADPH + GL6P / KdGL6P * NADPH / KmNADPH)
- Function_for_PPC(ACCOA, ASP, CIT, CYS, FDP, FUM, HCO3, KdrOAA, KdrPEP, KdtOAA, KdtPEP, KefrACCOA, KefrASP, KefrCIT, KefrCYS, KefrFDP, KefrFDPACCOA, KefrFUM, KefrMAL, KefrSUC, KeftACCOA, KeftASP, KeftCIT, KeftCYS, KeftFDP, KeftFDPACCOA, KeftFUM, KeftMAL, KeftSUC, Keq, KmrHCO3, KmrOAA, KmrP, KmrPEP, KmtHCO3, KmtOAA, KmtP, KmtPEP, L0, MAL, OAA, P, PEP, SUC, Vmax, n) = Vmax * n * (PEP * HCO3 - OAA * P / Keq) / (KdrPEP * KmrHCO3) / (1 + KmrPEP / KdrPEP * HCO3 / KmrHCO3 + KmrOAA / KdrOAA * P / KmrP + OAA / KdrOAA + P / KmrP * OAA / KdrOAA + HCO3 / KmrHCO3 * PEP / KdrPEP + PEP / KdrPEP) / (1 + L0 * ((1 + ACCOA / KeftACCOA + FDP / KeftFDP + FDP / KeftFDP * ACCOA / KeftFDPACCOA) * (1 + KmtPEP / KdtPEP * HCO3 / KmtHCO3 + KmtOAA / KdtOAA * P / KmtP + OAA / KdtOAA + P / KmtP * OAA / KdtOAA + HCO3 / KmtHCO3 * PEP / KdtPEP + PEP / KdtPEP) * (1 + ASP / KeftASP + CYS / KeftCYS + CIT / KeftCIT + FUM / KeftFUM + MAL / KeftMAL + SUC / KeftSUC) / ((1 + ACCOA / KefrACCOA + FDP / KefrFDP + FDP / KefrFDP * ACCOA / KefrFDPACCOA) * (1 + KmrPEP / KdrPEP * HCO3 / KmrHCO3 + KmrOAA / KdrOAA * P / KmrP + OAA / KdrOAA + P / KmrP * OAA / KdrOAA + HCO3 / KmrHCO3 * PEP / KdrPEP + PEP / KdrPEP) * (1 + ASP / KefrASP + CYS / KefrCYS + CIT / KefrCIT + FUM / KefrFUM + MAL / KefrMAL + SUC / KefrSUC)))^n)
- Function_for_MAD(ACCOA, ASP, ATP, COA, KefrACCOA, KefrASP, KefrATP, KefrCOA, KeftACCOA, KeftASP, KeftATP, KeftCOA, KirNAD, KitNAD, KmrMAL, KmrMg, KmrMn, KmrNAD, KmtMAL, KmtMg, KmtMn, KmtNAD, L0, MAL, MG, MN, NAD, Vmax, n) = Vmax * n * MAL * NAD / (KmrMAL * KirNAD) / (1 + KmrNAD / KirNAD * MAL / KmrMAL + NAD / KirNAD + MAL / KmrMAL * NAD / KirNAD) * (MG / KmrMg + MN / KmrMn) / (1 + MG / KmrMg + MN / KmrMn) / (1 + L0 * ((1 + ASP / KeftASP) * (1 + MG / KmtMg + MN / KmtMn) * (1 + ATP / KeftATP) * (1 + ACCOA / KeftACCOA + COA / KeftCOA) * (1 + KmtNAD / KitNAD * MAL / KmtMAL + NAD / KitNAD + MAL / KmtMAL * NAD / KitNAD) / ((1 + ASP / KefrASP) * (1 + MG / KmrMg + MN / KmrMn) * (1 + ATP / KefrATP) * (1 + ACCOA / KefrACCOA + COA / KefrCOA) * (1 + KmrNAD / KirNAD * MAL / KmrMAL + NAD / KirNAD + MAL / KmrMAL * NAD / KirNAD)))^n)
- Function_for_GLT(ACCOA, AKG, ATP, CIT, COA, KdACCOA0, KdcsCIT, KdcsCOA, KdcsOAA, Keq, Ki1AKG, Ki1NADH, Ki2AKG, Ki2NADH, KiATP, KmACCOA0, KmOAA0, KmcsCIT, KmcsCOA, NADH, OAA, Vmax) = Vmax * (ACCOA * OAA - CIT * COA / Keq) / (KdACCOA0 * KmOAA0) / (ACCOA / KdACCOA0 * (1 + AKG / Ki1AKG + NADH / Ki1NADH) + ACCOA / KdACCOA0 * OAA / KmOAA0 * (1 + AKG / Ki2AKG + NADH / Ki2NADH) + (1 + ATP / KiATP) * (1 + KmACCOA0 / KdACCOA0 * OAA / KmOAA0) + KmcsCOA / KdcsCOA * CIT / KmcsCIT + KmcsCOA / KdcsCOA * ACCOA / KdACCOA0 * CIT / KmcsCIT + COA / KdcsCOA + CIT / KmcsCIT * OAA / KmOAA0 + ACCOA / KdACCOA0 * CIT / KdcsCIT * OAA / KmOAA0 + KmACCOA0 / KdACCOA0 * COA / KdcsCOA * OAA / KmOAA0 + CIT / KmcsCIT * COA / KdcsCOA * OAA / KdcsOAA)
- Function_for_FBP(AMP, F6P, FDP, KdFDPMg, KirAMP, KirAMPFDP, KirF6P, KirF6PMg, KirFDP, KirFDPMg, KirFDPMgMg, KirP, KirPF6P, KirPF6PMg, KirPMg, KitAMP, KitAMPFDP, KitF6P, KitF6PMg, KitFDP, KitFDPMg, KitFDPMgMg, KitP, KitPF6P, KitPF6PMg, KitPMg, KmrFDP, KmrMg, KmtFDP, KmtMg, L0, MG, MgFDP, P, Vmax, n) = Vmax * n * MgFDP / KirFDPMg / (1 + KmrFDP / KirFDP * MG / KmrMg + P / KirP + P / KirP * MG / KirPMg + F6P / KirF6P + F6P / KirF6P * MG / KirF6PMg + P / KirP * F6P / KirPF6P + P / KirP * F6P / KirPF6P * MG / KirPF6PMg + (FDP - MgFDP) / KirFDP + KdFDPMg / KmrMg * MgFDP / KirFDP + AMP / KirAMP + MgFDP / KirFDPMg + MgFDP / KirFDPMg * MG / KirFDPMgMg + AMP / KirAMP * (FDP - MgFDP) / KirAMPFDP) / (1 + L0 * ((1 + KmtFDP / KitFDP * MG / KmtMg + P / KitP + P / KitP * MG / KitPMg + F6P / KitF6P + F6P / KitF6P * MG / KitF6PMg + P / KitP * F6P / KitPF6P + P / KitP * F6P / KitPF6P * MG / KitPF6PMg + (FDP - MgFDP) / KitFDP + KdFDPMg / KmtMg * MgFDP / KitFDP + AMP / KitAMP + MgFDP / KitFDPMg + MgFDP / KitFDPMg * MG / KitFDPMgMg + AMP / KitAMP * (FDP - MgFDP) / KitAMPFDP) / (1 + KmrFDP / KirFDP * MG / KmrMg + P / KirP + P / KirP * MG / KirPMg + F6P / KirF6P + F6P / KirF6P * MG / KirF6PMg + P / KirP * F6P / KirPF6P + P / KirP * F6P / KirPF6P * MG / KirPF6PMg + (FDP - MgFDP) / KirFDP + KdFDPMg / KmrMg * MgFDP / KirFDP + AMP / KirAMP + MgFDP / KirFDPMg + MgFDP / KirFDPMg * MG / KirFDPMgMg + AMP / KirAMP * (FDP - MgFDP) / KirAMPFDP))^n)
- Function_for_ACN_2(ACO, CIT, ICIT, Keq, KmACO, KmCIT, KmICIT, Vmax) = Vmax * (ACO - ICIT / Keq) / KmACO / (1 + ACO / KmACO + ICIT / KmICIT + CIT / KmCIT)
- Function_for_F6P_GAP_TAL(F6P, GAP, Keq, kcat, tal, talC3) = kcat * (GAP * talC3 - F6P * tal / Keq)
- Function_for_S7P_R5P_TKT(Keq, R5P, S7P, kcat, tkt, tktC2) = kcat * (R5P * tktC2 - S7P * tkt / Keq)
- Function_for_PCK(ADP, HCO3, Keq, KmADP, KmATP, KmHCO3, KmOAA, KmPEP, MgADP, MgATP, OAA, PEP, Vmax) = Vmax * (MgATP * OAA - HCO3 * MgADP * PEP / Keq) / (KmATP * KmOAA) / (1 + HCO3 / KmHCO3 + HCO3 / KmHCO3 * ADP / KmADP + MgADP / KmADP + MgATP / KmATP + OAA / KmOAA + MgATP / KmATP * OAA / KmOAA + HCO3 / KmHCO3 * PEP / KmPEP + PEP / KmPEP + HCO3 / KmHCO3 * MgADP / KmADP * PEP / KmPEP + MgADP / KmADP * PEP / KmPEP)
- Function_for_SDH(FUM, KefFUM, KefSUC, Keq, KmFUM, KmQ, KmQH2, KmSUC, Q, QH2, SUC, Vmax) = Vmax * (SUC * Q - FUM * QH2 / Keq) / (KefSUC * KmQ) / (1 + FUM / KefFUM + KmSUC / KefSUC * Q / KmQ + KmFUM / KefFUM * QH2 / KmQH2 + FUM / KefFUM * QH2 / KmQH2 + SUC / KefSUC + SUC / KefSUC * Q / KmQ)
- Function_for_GND(ATP, FDP, HCO3, KdHCO3, KdHCO3NADPH, KdNADP, KdNADPH, KdRu5P, KefATP, KefFbP, KefNADPATP, KefNADPFbP, Keq, KmHCO3, KmNADP, KmNADPH, KmPGN, KmRU5P, NADP, NADPH, PGN, RU5P, Vmax) = Vmax * (NADP * PGN - NADPH * RU5P * HCO3 / Keq) / (KdNADP * KmPGN) / (1 + NADP / KdNADP + FDP / KefFbP + NADP / KdNADP * FDP / KefNADPFbP + KmNADP / KdNADP * PGN / KmPGN + NADP / KdNADP * PGN / KmPGN + ATP / KefATP + ATP / KefNADPATP * KmNADP / KdNADP * PGN / KmPGN + HCO3 / KdHCO3 + NADPH / KdNADPH + RU5P / KdRu5P + HCO3 / KdHCO3 * NADPH / KdHCO3NADPH + HCO3 / KdHCO3 * KmNADPH / KdHCO3NADPH * RU5P / KmRU5P + HCO3 / KdHCO3 * NADPH / KdHCO3NADPH * RU5P / KmRU5P + KmHCO3 / KdHCO3 * NADPH / KdHCO3NADPH * RU5P / KmRU5P)
- Function_for_X5P_GAP_TKT(GAP, Keq, X5P, kcat, tkt, tktC2) = kcat * (tkt * X5P - GAP * tktC2 / Keq)
- Function_for_PPS(ADP, AKG, AMP, ATP, KdADPMg, KdAMP, KdATPMg, KdATPMgPPS, KdMg, KdP, KdPEP, KdPYR, KefADP, KefAKG, KefATP, KefOAA, Keq, KmAMP, KmATPMg, KmP, KmPEP, KmPYR, MG, MgADP, MgATP, OAA, P, PEP, PYR, Vmax, W, alpha) = Vmax * (MgATP * PYR - AMP * PEP * P * MG / Keq) / (KmATPMg * KmPYR) / (MgATP / KmATPMg + alpha * P / KdP * MgATP / KmATPMg + alpha * AMP / KdAMP * MgATP / KmATPMg + alpha * P / KdP * AMP / KdAMP * MgATP / KmATPMg + alpha * MG / KdMg * P / KmP * AMP / KdAMP * MgATP / KdATPMgPPS / (W * (1 + MG / KdMg)) + MgATP / KmATPMg * AKG / KefAKG + (1 + MG / KdMg) * AKG / KefAKG * PEP / KmPEP / W + MgATP / KmATPMg * OAA / KefOAA + (1 + MG / KdMg) * OAA / KefOAA * PEP / KmPEP / W + MG / KdMg * P / KmP * AMP / KdAMP / W + alpha * P / KdP * AMP / KdAMP * PEP / KmPEP / W + alpha * MG / KdMg * P / KmP * AMP / KdAMP * PEP / KmPEP / W + alpha * (1 + MG / KdMg) * (KmAMP / KdAMP * P / KmP * PEP / KmPEP + AMP / KdAMP * PEP / KmPEP) / W + (1 + MG / KdMg) * PYR / KmPYR + MgATP / KmATPMg * PYR / KmPYR + KdADPMg / KdMg * P / KmP * MgADP / KefADP * AMP / KdAMP / (W * (1 + MG / KdMg)) + (ADP - MgADP) / KefADP * PYR / KmPYR + KdATPMg / KdMg * P / KmP * AMP / KdAMP * MgATP / KefATP / (W * (1 + MG / KdMg)) + (ATP - MgATP) / KefATP * PYR / KmPYR + (1 + MG / KdMg) * PEP / KmPEP / W + alpha * (1 + MG / KdMg) * PEP / KdPEP * PYR / KmPYR + (1 + MG / KdMg) * PYR / KdPYR * PEP / KmPEP / W)
- Function_for_RPI(E4P, Keq, KmE4P, KmR5P, KmRU5P, R5P, RU5P, Vmax) = Vmax * (RU5P - R5P / Keq) / KmRU5P / (1 + RU5P / KmRU5P + R5P / KmR5P + E4P / KmE4P)
- Function_for_PGL(G6P, GL6P, Keq, KiG6P, KmGL6P, KmPGN, PGN, Vmax) = Vmax * (GL6P - PGN / Keq) / KmGL6P / (1 + GL6P / KmGL6P + PGN / KmPGN + G6P / KiG6P)
- Function_for_RPE(Keq, KmRU5P, KmX5P, RU5P, Vmax, X5P) = Vmax * (RU5P - X5P / Keq) / KmRU5P / (1 + RU5P / KmRU5P + X5P / KmX5P)
- Function_for_PDH(ACCOA, COA, HCO3, Keq, KmACCOA, KmCOA, KmHCO3, KmNAD, KmNADH, KmPYR, NAD, NADH, PYR, Vmax) = Vmax * (COA * NAD * PYR - ACCOA * NADH * HCO3 / Keq) / (KmCOA * KmNAD * KmPYR) / (ACCOA / KmACCOA + NADH / KmNADH + ACCOA / KmACCOA * NADH / KmNADH + COA / KmCOA * NADH / KmNADH + ACCOA / KmACCOA * COA / KmCOA * NADH / KmNADH + NAD / KmNAD * NADH / KmNADH + COA / KmCOA * NAD / KmNAD * NADH / KmNADH + ACCOA / KmACCOA * PYR / KmPYR + ACCOA / KmACCOA * COA / KmCOA * PYR / KmPYR + COA / KmCOA * (1 + NAD / KmNAD) * PYR / KmPYR + NAD / KmNAD * (1 + COA / KmCOA + PYR / KmPYR)) / (1 + HCO3 / KmHCO3)
- Function_for_LPD(AKG, COA, KdAKG, KmAKG, KmCOA, KmNAD, NAD, Vmax, alpha) = Vmax * COA * AKG * NAD * (1 - AKG / KdAKG) / (KmCOA * KmAKG * KmNAD) / (COA / KmCOA * AKG / KmAKG + COA / KmCOA * NAD / KmNAD + AKG / KmAKG * NAD / KmNAD + COA / KmCOA * AKG / KmAKG * NAD / KmNAD - AKG / KdAKG * (COA / KmCOA * AKG / KmAKG + AKG / KmAKG * NAD / KmNAD + alpha * COA / KmCOA * AKG / KmAKG * NAD / KmNAD))
- Function_for_FUMA(FUM, Keq, KmFUM, KmMAL, MAL, Vmax) = Vmax * (FUM - MAL / Keq) / KmFUM / (1 + FUM / KmFUM + MAL / KmMAL)
- Function_for_MDH(Keq, KiNAD, KiNADH, KiOAA, KmMAL, KmNAD, KmNADH, KmOAA, MAL, NAD, NADH, OAA, Vmax) = Vmax * (NADH * OAA - MAL * NAD / Keq) / (KiNADH * KmOAA) / (1 + KmNAD / KiNAD * MAL / KmMAL + NAD / KiNAD + MAL / KmMAL * NAD / KiNAD + NADH / KiNADH + KmNAD / KiNAD * MAL / KmMAL * NADH / KiNADH + KmNADH / KiNADH * OAA / KmOAA + KmNADH / KiNADH * NAD / KiNAD * OAA / KmOAA + MAL * NAD * OAA / (KiNAD * KiOAA * KmMAL) + NADH / KiNADH * OAA / KmOAA + Keq * KiNADH * KmOAA / (KiNAD * KmMAL) * KmNAD / KiNAD * MAL / KmMAL * NADH / KmNADH * OAA / KiOAA)
- Function_for_ACEB(ACCOA, COA, GLX, Keq, KmACCOA, KmCOA, KmGLX, KmMAL, MAL, Vmax) = Vmax * (ACCOA * GLX - COA * MAL / Keq) / (KmACCOA * KmGLX) / ((1 + ACCOA / KmACCOA) * (1 + GLX / KmGLX) + (1 + COA / KmCOA) * (1 + MAL / KmMAL) - 1)
- Function_for_EDD(KDPG, Keq, KmKDPG, KmPGN, PGN, Vmax) = Vmax * (PGN - KDPG / Keq) / KmPGN / (1 + PGN / KmPGN + KDPG / KmKDPG)
- Function_for_ACEK_2(Keq, P, icd, icdP, k) = k * (icdP - icd * P / Keq)
- Function_for_PNT(Keq, NAD, NADH, NADP, NADPH, k) = k * (NAD * NADPH - NADH * NADP / Keq)
- Function_for_ACK(ACEx, ACP, ADP, ATP, Keq, KmACE, KmACP, KmADP, KmATP, Vmax, cell) = cell * Vmax * (ACP * ADP - ACEx * ATP / Keq) / (KmACP * KmADP) / ((1 + ACP / KmACP + ACEx / KmACE) * (1 + ADP / KmADP + ATP / KmATP))
- Function_for_ACS(ACEx, ATP, COA, KmACE, KmATP, KmCOA, Vmax, cell) = cell * Vmax * ACEx * ATP * COA / (KmACE * KmATP * KmCOA) / ((1 + ACEx / KmACE) * (1 + ATP / KmATP) * (1 + COA / KmCOA))
- Function_for_GLC_FEED(FEED, cell, extracellular) = cell * FEED / extracellular
- Function_for_ATP_SYN(Vmax, Hin, Hout, ADP, P, ATP, Keq) = Vmax * (ln(Hout / Hin) / ln(10))^4 / (1 + (ln(Hout / Hin) / ln(10))^4) * (ADP * P - ATP / Keq)
- Function_for_NDH1(Vmax, Hin, Hout, NADH, Q, NAD, QH2, Keq) = Vmax / (1 + (ln(Hout / Hin) / ln(10))^2) * (NADH * Q - NAD * QH2 / Keq)
- Function_for_CYTBO(Vmax, Hin, Hout, Keq, O2, QH2, Q) = Vmax / (1 + (ln(Hout / Hin) / ln(10))^2) * (QH2^2 * O2 - Q^2 / Keq)
- Function_for_GROWTH(Vmax, G6P, E4P, PGA3, OAA, AKG, PYR, R5P, PEP, GAP, F6P, NADPH, ACCOA, NAD, ATP, KmG6P, KmE4P, KmPGA3, KmOAA, KmAKG, KmPYR, KmR5P, KmPEP, KmGAP, KmF6P, KmNADPH, KmACCOA, KmNAD, KmATP) = Vmax * G6P * E4P * PGA3 * OAA * AKG * PYR * R5P * PEP * GAP * F6P * NADPH * ACCOA * NAD * ATP / (KmG6P * KmE4P * KmPGA3 * KmOAA * KmAKG * KmPYR * KmR5P * KmPEP * KmGAP * KmF6P * KmNADPH * KmACCOA * KmNAD * KmATP) / ((1 + G6P / KmG6P) * (1 + E4P / KmE4P) * (1 + PGA3 / KmPGA3) * (1 + OAA / KmOAA) * (1 + AKG / KmAKG) * (1 + PYR / KmPYR) * (1 + R5P / KmR5P) * (1 + PEP / KmPEP) * (1 + GAP / KmGAP) * (1 + F6P / KmF6P) * (1 + NADPH / KmNADPH) * (1 + ACCOA / KmACCOA) * (1 + NAD / KmNAD) * (1 + ATP / KmATP))
- Function_for_ATP_MAINTENANCE(Vmax, ADP, P, ATP, Keq) = Vmax * (ATP - ADP * P / Keq)
- Function_for_DOS(AMP, CAMP, Keq, k) = k * (CAMP - AMP / Keq)
- Function_for_SQR(FADH2, Q, FAD, QH2, Keq, Vmax) = Vmax * (FADH2 * Q - FAD * QH2 / Keq)
- Function_for_NDH2(Vmax, NADH, Q, NAD, QH2, Keq) = Vmax * (NADH * Q - NAD * QH2 / Keq)
- Function_for_PIT(Vmax, Hout, Hin, Pp, KmPp, Kr, P, KmP) = Vmax * ((ln(Hout / Hin) / ln(10))^2 / (1 + (ln(Hout / Hin) / ln(10))^2) * Pp / (KmPp + Pp) - Kr / (1 + (ln(Hout / Hin) / ln(10))^2) * P / (KmP + P))
- Function_for_GL6P_HYDROLYSIS(KGl6Phydrol, GL6P, PGN, KeqGl6Phydrol) = KGl6Phydrol * (GL6P - PGN / KeqGl6Phydrol)
- Function_for_PTS_4(G6P, GLCx, KmG6P, KmGLC, cell, eiicb, eiicbP, kF, kR) = cell * (kF * eiicbP * GLCx / (KmGLC + GLCx) - kR * eiicb * G6P / (KmG6P + G6P))
- Function_for_PTA(ACCOA, ACP, COA, Keq, KiACCOA, KiACP, KiCOA, KiP, KmACP, KmP, P, Vmax) = Vmax * (ACCOA * P - ACP * COA / Keq) / (KiACCOA * KmP) / (1 + ACCOA / KiACCOA + P / KiP + ACP / KiACP + COA / KiCOA + ACCOA * P / (KiACCOA * KmP) + ACP * COA / (KmACP * KiCOA))
- Function_for_CYA(ATP, CAMP, Keq, P, k, eiiaP, KaeiiaP) = k * (ATP - CAMP * P^2 / Keq) * eiiaP / (eiiaP + KaeiiaP)
- Function_for_XCH_RMM(Vmax, S, P, Km) = Vmax * (S / Km - P / Km) / (1 + S / Km + P / Km)
- Function_for_PTS_0(KmPEP, KmPYR, PEP, PYR, ei, eiP, kF, kR) = kF * ei * PEP^2 / (KmPEP^2 + PEP^2) - kR * eiP * PYR^2 / (KmPYR^2 + PYR^2)
- Function_for_ADK(ADP, AMP, ATP, Keq, k) = k * (AMP * ATP - ADP^2 / Keq)
- Function_for__1_1_G3pD(Vmax, A, B, P, Q, Keq, Kma, Kmb, Kmp, Kmq) = Vmax * (A * B - P * Q / Keq) / (Kma * Kmb) / ((1 + A / Kma) * (1 + B / Kmb) + (1 + P / Kmp) * (1 + Q / Kmq) - 1)
- Function_for__1_6_AspAT(A, B, P, Q, Keq, Kma, Kmp, Kmb, Kmq, Vmax) = Vmax * (A * B - P * Q / Keq) / (Kmb * A + Kma * B + Kma * Kmb * P / Kmp + Kma * Kmb * Q / Kmq + A * B + A * P * Kmb / Kmp + B * Q * Kma / Kmq + Kma * Kmb * P * Q / (Kmp * Kmq))
- Function_for__1_4_AccC(Vmax, A, Kma, P, Kip, B, Kmb) = Vmax * A / (Kma * (1 + P / Kip) + A) * B / (Kmb + B)
- Function_for__5_1_BaTA(vmax, A, B, Kma, Kmb, Kib) = vmax * A * B / (Kma * Kmb + A * Kmb + B * Kma * (1 + B / Kib) + A * B)
- Function_for__1_3_GlyK(Vmax, A, B, Kia, Kmb, Km) = Vmax * A * B / (Kia * Kmb + Kmb * A + Km * B + A * B)

Parameters
FEED = 0; KdADPMg = 1.27771; KdATPMg = 0.0847634; KdFDPMg = 5.81; KmICIT_ACN = 9.31352; KmCIT_ACN = 0.0628882; KmACO_ACN = 0.02001; KeqNDH = 27.6193

This is Oliveira2020 - Beta-Alanine pathway for 3-hydroxypropionate production from glucose (BioModels MODEL2010030002).



Beta-Alanine pathway for 3-hydroxypropionate production from glucose. (part 2 of 2)